# LGALS9
Organism: Homo sapiens
Protein name: Galectin-9

Receptors in cell-cell communication lists:
HAVCR2 (Hepatitis A virus cellular receptor 2): listed by CellChatDB (via LIANA), CellChatDB v2, CellPhoneDB (via LIANA), CellPhoneDB v5, CellTalkDB, Cellinker (via LIANA), ConnectomeDB2025, ICELLNET (via LIANA), ICELLNET v2, LIANA consensus, LRdb, NicheNet v2, OmniPath ligrecextra, connectomeDB2020, iTALK; GALECTIN signalling; secreted signaling; Signaling by Galectin; ligand-receptor; Checkpoint: TIM; secreted ligand; inferred from the human pair; checkpoint; PMID 27192565, 16286920, 22437870, 23967307, 18617884
CD44 (CD44 antigen): listed by CellChatDB (via LIANA), CellChatDB v2, CellPhoneDB (via LIANA), CellTalkDB, Cellinker (via LIANA), ConnectomeDB2025, LIANA consensus, NicheNet v2, connectomeDB2020; GALECTIN signalling; secreted signaling; secreted ligand; inferred from the human pair; PMID 25065622, 32103204
PTPRC (Receptor-type tyrosine-protein phosphatase C): listed by CellChatDB (via LIANA), CellChatDB v2, Cellinker (via LIANA), ConnectomeDB2025, LIANA consensus, NicheNet v2; GALECTIN signalling; secreted signaling; inferred from the human pair; PMID 30120235
CD47 (Leukocyte surface antigen CD47): listed by CellPhoneDB (via LIANA), CellTalkDB, LIANA consensus, NicheNet v2; PMID 32103204
MRC2 (C-type mannose receptor 2): listed by CellPhoneDB (via LIANA), CellTalkDB, LIANA consensus, NicheNet v2; PMID 32103204
SLC1A5 (Neutral amino acid transporter B(0)): listed by CellPhoneDB (via LIANA), CellTalkDB, LIANA consensus, NicheNet v2; PMID 32103204
BCR+PTPRC+CD22: listed by CellChatDB v2, CellPhoneDB v5; GALECTIN signalling; secreted signaling; Signaling by Galectin; ligand-receptor; PMID 30120235
COLEC12 (Collectin-12): listed by CellPhoneDB (via LIANA), LIANA consensus
LRP1 (Prolow-density lipoprotein receptor-related protein 1): listed by CellPhoneDB (via LIANA), LIANA consensus
MET (Hepatocyte growth factor receptor): listed by CellPhoneDB (via LIANA), LIANA consensus
P4HB (Protein disulfide-isomerase): listed by CellChatDB v2, CellPhoneDB v5; GALECTIN signalling; secreted signaling; Signaling by Galectin; ligand-receptor; PMID 21670307
PTPRK (Receptor-type tyrosine-protein phosphatase kappa): listed by CellPhoneDB (via LIANA), LIANA consensus
BCR (Breakpoint cluster region protein): listed by ConnectomeDB2025; inferred from the human pair; PMID 30120235
BCR+CD22+PTPRC: listed by OmniPath ligrecextra; PMID 30120235
CD180 (CD180 antigen): listed by ConnectomeDB2025; inferred from the human pair; PMID 34369876
CD40 (Tumor necrosis factor receptor superfamily member 5): listed by ConnectomeDB2025; inferred from the human pair; PMID 22685601
CLEC7A (C-type lectin domain family 7 member A): listed by ConnectomeDB2025; PMID 28394331
IGHM (Immunoglobulin heavy constant mu): listed by ConnectomeDB2025; inferred from the human pair; PMID 30120235
TLR4 (Toll-like receptor 4): listed by ConnectomeDB2025; inferred from the human pair; PMID 34369876
VSIR (V-type immunoglobulin domain-containing suppressor of T-cell activation): listed by ConnectomeDB2025; PMID 33329552